EC 1.5.8.4: dimethylglycine dehydrogenase

Other names: Me2GlyDH
Class: Oxidoreductases (EC 1.-.-.-) > Acting on the CH-NH group of donors (EC 1.5.-.-) > With a flavin as acceptor (EC 1.5.8.-)
Reaction catalysed:
- (6S)-5,6,7,8-tetrahydrofolyl-(gamma-L-Glu)(n) + N,N-dimethylglycine + oxidized [electron-transfer flavoprotein] + H(+) = (6R)-5,10-methylenetetrahydrofolyl-(gamma-L-Glu)(n) + sarcosine + reduced [electron-transfer flavoprotein]
Rhea reactions: (6S)-5,6,7,8-tetrahydrofolyl-(gamma-L-Glu)(n) + N,N-dimethylglycine + oxidized [electron-transfer flavoprotein] + H(+) = (6R)-5,10-methylenetetrahydrofolyl-(gamma-L-Glu)(n) + sarcosine + reduced [electron-transfer flavoprotein] (RHEA:52856)
Comments:
- An imine intermediate is channeled from the FAD binding site to the 5,6,7,8-tetrahydrofolate binding site through a 40 A tunnel.
- In the absence of 5,6,7,8-tetrahydrofolate the enzyme forms formaldehyde.
- Formerly EC 1.5.99.2.
Cofactors recorded on its proteins: FAD (3)
Pathways recorded on its proteins:
- Amine and polyamine degradation; betaine degradation; sarcosine from betaine (3)

Swiss-Prot proteins (3 in 3 organisms):
- Homo sapiens (Human): DMGDH (Q9UI17)
- Mus musculus (Mouse): Dmgdh (Q9DBT9)
- Rattus norvegicus (Rat): Dmgdh (Q63342)
